mao (ZFIN:ZDB-GENE-040329-3)
GO-CAM causal activity model. Organism: Danio rerio.

Annotated activities:
- maoa acts causally upstream of or within biogenic amine catabolic process [PMID 21354322]
- maoa has primary methylamine oxidase activity [PMID 15621520]